EC 3.4.22.32: Stem bromelain (BRENDA) (part 3 of 4)
Reaction: broad specificity for cleavage of proteins, but strong preference for Z-Arg-Arg-/-NHMec amongst small molecule substrates
Molecular weight in Ananas comosus: 26000 Da (x * 26000, Ananas comosus, SDS-PAGE) [Rowan 1988]; 33000 Da (Ananas comosus, determination from sedimentation and diffusion coefficient) [Murachi 1976]; amino acid sequence [Ritonja 1989]; 18000 Da (Ananas comosus, enzyme form I-2, II-1 and II-2, gel filtration) [Ota 1972]; 28000 Da (Ananas comosus, enzyme form I-1, gel filtration) [Ota 1972]; 23000 Da (x * 23000, Ananas comosus, enzyme forms SBB 4 and 5, SBA) [Ota 1985]; 27000 Da (x * 27000, Ananas comosus, enzyme forms SBB 1-3, SDS-PAGE) [Ota 1985]; isolation and alignment of 3 peptides obtained by means of cyanogen bromide cleavage [Goto 1976]; 18800 Da (Ananas comosus, bromelain A, gel filtration) [Silverstein 1975]; 19700 Da (Ananas comosus, bromelain B, gel filtration) [Silverstein 1975]; 35000 Da (x * 35000, Ananas comosus, bromelain A, SDS-PAGE) [Silverstein 1975]; 35300 Da (Ananas comosus, sedimentation velocity measurements) [Silverstein 1975]; 22500 Da (Ananas comosus, gel filtration) [Wharton 1974a]; 28400 Da (Ananas comosus, sedimentation velocity and equilibrium ultracentrifugation experiments) [Wharton 1974a]; 28500 Da (1 * 28500, Ananas comosus, SDS-PAGE) [Wharton 1974a]; 25600 Da (x * 25600, Ananas comosus, enzyme forms SB1 and SB2, SDS-PAGE) [Takahashi 1973]; 28000 Da (Ananas comosus, enzyme form SB1 and SB2, sedimentation equilibrium method) [Takahashi 1973]; 23000 Da (x * 23000, Ananas comosus, SDS-PAGE, 2 chains of MW 15000 and 8500 upon reduction with HS(CH2)2OH) [Bobb 1972]; 23430 Da (Ananas comosus, enzyme form F9, mass spectroscopy) [Harrach 1995]; 24400 Da (Ananas comosus, enzyme form F4, mass spectroscopy) [Harrach 1995]; 24470 Da (Ananas comosus, enzyme form F5, mass spectroscopy) [Harrach 1995]; 37000 Da (Ananas comosus, gel filtration) [Suh 1992]; amino acid sequence of the carboxyterminal-half [Goto 1980]; 23550 Da (isozyme SBA7A, mass spectroscopy) [Harrach 1998]; 23560 Da (isozyme SBA/b, mass spectroscopy) [Harrach 1998]; 23800 Da (SDS-PAGE) [Gupta 2007]; 26000 Da (SDS-PAGE) [Xue 2010]; 43000 Da (SDS-PAGE, recombinant protein) [Amid 2011]; 36000 Da (x * 36000, recombinant enzyme, SDS-PAGE) [George 2014]; 57000 Da (x * 57000, His-tagged recombinant enzyme, SDS-PAGE) [George 2014]
pH optimum in Ananas comosus: 5 (denatured hemoglobin, enzyme form F4) [Murachi 1976]; 5-8 (wide plateau, Nalpha-benzoyl-L-Arg amide) [Murachi 1976]; 7-8.5 (casein) [Minami 1971]; 4-4.5 (L-pyroglutamyl-L-Phe-L-Leu 4 nitroanilide, enzyme form F4 and F5) [Harrach 1995]; 7 (about, L-pyroglutamyl-L-Phe-L-Leu 4-nitroanilide, enzyme form F9) [Harrach 1995]; 7 [Suh 1992]; 7.5 [Ko 1990]; 7 (assay at) [Rasheedi 2003, Bhakuni 2019]; 4.6 (assay at) [Hatano 1998]; 6 [Khan 2003]; 6-7 (substrate-dependent) [Harrach 1998]; 7.5 (native enzyme, enzyme covalently coupled to the CNBr-activated Sepharose and enzyme affinity-bound to a Sepharose matrix precoupled with the lactin concanavalin A) [Gupta 2006b]; 8 (native enzyme, at 35°C) [Mahmood 2007]; 10 (randomly polymer-coupled enzyme preparations, at 35°C) [Mahmood 2007]; 6 (immobilized enzyme) [Gupta 2007]; 7.5 (native enzyme) [Gupta 2007]; 7 (native enzyme) [Xue 2010]; 3.2 (assay at) [Esti 2011, Esti 2013]; 4.6 [Amid 2011]; 6 (leaf (first peak) and stem enzymes) [Sao Paulo Barretto Miranda 2017]; 8 (leaf enzyme, second peak) [Sao Paulo Barretto Miranda 2017]
pH range in Ananas comosus: 5-10 (5: about 40% of activity maximum, 10.0: about 70% of activity maximum) [Minami 1971]; 4-8 [Khan 2003]; 2-8 [Harrach 1998]; 5-11 (pH 5.0: native enzyme shows about 25% of maximal activity, enzyme covalently coupled to the CNBr-activated Sepharose shows about 30% of maximal activity, enzyme affinity-bound to a Sepharose matrix precoupled with the lactin concanavalin A shows about 35% of maximal activity, pH 11: native enzyme shows about 25% of maximal activity, enzyme covalently coupled to the CNBr-activated Sepharose shows about 30% of maximal activity, enzyme affinity-bound to a Sepharose matrix precoupled with the lactin concanavalin A shows about 60% of maximal activity) [Gupta 2006b]; 6-8 (leaves present two peaks at pH 6.0 and pH 8.0) [Sao Paulo Barretto Miranda 2017]
Temperature optimum in Ananas comosus: 60 °C [Suh 1992, Khatoon 2007]; 62.5 °C [Ko 1990]; 37 °C (assay at) [Rasheedi 2003, Khan 2003, Fitzhugh 2008]; 25 °C (assay at) [Hatano 1998, Bhattacharya 2009, Dave 2011, Esti 2011, Esti 2013]; 60 °C (native enzyme) [Mahmood 2007]; 60-70 °C (randomly polymer-coupled enzyme preparations) [Mahmood 2007]; 45 °C [Amid 2011]; 60 °C (stem enzyme) [Sao Paulo Barretto Miranda 2017]; 65 °C (leaf enzyme) [Sao Paulo Barretto Miranda 2017]
Temperature range in Ananas comosus: 60-80 °C (bromelain from the leaves shows higher activity between 60 and 80°C) [Sao Paulo Barretto Miranda 2017]
pI in Ananas comosus: 4.8 (isoelectric focusing, isozyme SBA/b, and isozyme SBA/a variant 2) [Harrach 1998]; 4.9 (isoelectric focusing, isozyme SBA/a variant 1) [Harrach 1998]; 9.55 (isoelectric focusing) [Ramli 2018]
pH stability in Ananas comosus: 4-10 (5°C, 24 h, stable) [Murachi 1970]; 3-9 (4°C, 24 h, stable) [Minami 1971]; 5 (50°C, 60 min, stable) [Minami 1971]; 5.6-9 (stable) [Ko 1990]; 2 (almost complete loss of native tertiary contacts, acid unfolded state) [Ahmad 2006a]; 0.8-2 (stem bromelain at pH 2.0 is maximally unfolded and characterized by significant loss of secondary structure (about 80%) and almost complete loss of tertiary contacts, at pH 0.8 a molten globule state is observed with secondary structure content similar to that of native protein but no tertiary structure) [Ahmad 2006b]; 7-10 (from pH 7.0 to 10.0, the protein's secondary structure remains the same, although a slight loss of tertiary structure is observed. Above pH 10.0, there is a significant and irreversible loss of secondary and tertiary structure. At pH 10.0, SBM shows a significant increase in 8-anilino-1-naphthalene-sulfonate binding relative to the native state. No significant loss of activity is observed up to pH 10.0, beyond which there is an irreversible loss of activity) [Dave 2010a]; 5.5-10 (stem bromelain is fully resistant against urea around neutral pH (5.5 to 10.0) and unfolds only below pH 5.0) [Ahmad 2009]; 3.2-7 (stem bromelain solubilized at pH 7.0 and at pH 3.2 retains, after 16 h at 256°C, 10 and 40% of the initial activity, respectively) [Ilaria 2012]
Thermal stability in Ananas comosus: 55 °C (pH 6.1, 20 min, 50% loss of activity) [Murachi 1970]; thermal denaturation is consistent with an irreversible two-state model [Arroyo-Reyna 1995]; 45 °C (pH 7, 30 min, stable up to) [Minami 1971]; 50 °C (pH 5, 60 min, stable) [Minami 1971]; immobilization offers more resistance to denaturation particularly at 60°C [Dickson 1992]; casein stabilizes against heat inactivation [Ko 1990]; 40 °C (unstable above, crude enzyme extract) [Ko 1990]; 45 °C (stable up to in presence of casein) [Ko 1990]; 60 °C (100 min, native enzyme loses 80% of initial activity, enzyme covalently coupled to the CNBr-activated Sepharose loses 70% of the initial activity, enzyme affinity-bound to a Sepharose matrix precoupled with the lactin concanavalin A loses 50% of initial activity) [Gupta 2006b]; 60 °C (native bromelain rapidly loses activity at 60°C and retains only about 10% of the initial activity after incubation for 180 min, about 70% and 58% of the initial activity is retained by uniformly coupled and randomly coupled N-isopropylacrylamide-enzyme preparations, respectively, after 180 min incubation at 60°C) [Mahmood 2007]; 60 °C (the native enzyme retains 20% of the initial activity after incubation at 60°C) [Gupta 2007]; 63.4 °C (melting temperature of the native enzyme) [Habib 2007]; 70 °C (soluble enzyme retains 53% activity after incubation at 70°C, immobilized enzyme retains over 70% activity after incubation at 70°C) [Khatoon 2007]; 63 °C (thermal unfolding of native SBM occurs at 63°C) [Dave 2010b]; 4 °C (recombinant protein stored at 4°C shows a loss in enzymatic activity. The percentage loss in recombinant bromelain enzymatic activity is 27.5%) [Amid 2011]; 100 °C (recombinant bromelain shows no activity after 30 min of incubation at 100°C) [Amid 2011]
Stability in Ananas comosus: Lyophilization causes 27% loss of activity [Murachi 1970]; Casein stabilizes against heat inactivation [Ko 1990]; denaturation in guanidine hydrochloride, the deglycosylated enzyme is more sensitive than the glycosylated one, midpoints of transition are at 2.28 M and 2.86 M, respectively [Rasheedi 2003]; the glycosylated enzyme is more stable than the deglycosylated one [Rasheedi 2003]; poly(ethylene glycol)-400-induced state has characteristics of molten globule, higher molecular weight poly(ethylene glycol)s cause unfolding of the acid unfolded state [Ahmad 2006a]; enzyme affinity-bound to a Sepharose matrix precoupled with the lactin concanavalin A is more stable to thermal inactivation than native enzyme or enzyme covalently coupled to the CNBr-activated Sepharose [Gupta 2006b]; the low bromelain activity, particularly in the upper portion of the murine gastrointestinal tract, following oral administration, suggests that extensive gastric inactivation of bromelain may occur in vivo. When formulated in antacid, oral bromelain retains substantial proteolytic activity throughout the gastrointestinal tract (of mice) [Hale 2004]; increase in ionic strength by addition of salts results in folded structures somewhat different from the native enzyme. Salt-induced intermediates are characterized by increase in helical content and a significantly reduced exposure of hydrophobic clusters relative to the state at pH 2.0. Salt-induced state shows non-cooperative thermal denaturation alcohol-induced intermediates of the enzyme exhibit increased helical content. Alcohol-induced state shows a cooperative thermal transition [Haq 2005]; glutaraldehyde-crosslinked bromelain has comparable activity to the native enzyme, is more stable against urea, guanidine hydrochloride and temperature-induced inactivation and exhibit better storage ability compared to the unmodified protease [Anwar 2007]; Stem bromelain covalently coupled to a thermosensitive polymer of N-isopropylacrylamide either through the amino groups of the enzyme (randomly coupled) or via the lone oligosaccharide chain (uniformly coupled) shows better thermostability. The enzyme coupled via the oligosaccharide chain exhibits better access to the substrate casein as compared to the preparation in which the amino groups formed the point of contact between the enzyme and the polymer. [Mahmood 2007]; enzymatic activity of bromelain remains uninfluenced by the immobilization of heparin on it [Grabovac 2006]
Stability in Ananas comosus: bromelain immobilized to IDA-Sepharose 6B matrix loaded with Cu2+, Ni2+ and Zn2+ is more resistant to thermal inactivation, as evidenced by retention of over 50% activity after incubation at 60°C [Gupta 2007]; immobilization on amino-Sepharose leads to higher proteolytic activity and remarkably enhanced thermal stability as compared to soluble bromelain and that coupled to CNBr- activated Sepharose [Khatoon 2007]; treatment with 10-30% (v/v) 1,1,1,3,3,3-hexafluoroisopropanol induces the partially folded intermediate to adopt much of the native proteins secondary structure, but only a rudimentary tertiary structure, characteristic of the molten globule state. Addition of slightly higher concentrations of 1,1,1,3,3,3-hexafluoroisopropanol causes transformation from an alpha-helix to a beta-sheet and induces formation of a compact nonnative structure [Dave 2010b]; the pyromellitic anhydride- and poly(maleic anhydride)-modified bromelain does not lose its activity significantly [Xue 2010]; immobilized bromelain shows a higher half-life respect to the free enzyme. The addition of free cysteine during immobilization phase, improves bromelain half-life more than 4folds [Ilaria 2012]; glycerol and sorbitol are acting as stabilizers at all concentrations while sucrose and trehalose are destabilizers at lower concentrations, however, act as stabilizers at higher concentrations. Urea and guanidine hydrochloride are denaturants except at lower concentrations [Rani 2015]; dextran (D70) and polyethylene glycol (P12 and P20) destablize native bromelain structure [Bhakuni 2019]; the imidazolium-based ionic liquids, 1-butyl-3-methylimidazolium chloride, 1-butyl-3-methylimidazolium bromide, and 1-butyl-3-methylimidazolium iodide, act as destabilizers on stem bromelain, analysis using UV-visible spectroscopy, steady-state and thermal fluorescence, circular dichroism spectroscopy and dynamic light scattering measurements, overview. The destabilization behaviour increases with increase in the chaotropicity or decrease in the kosmotropicity of the anion of the ionic liquid [Kumar 2017]
Storage in Ananas comosus: -20°C, stored dry, stable [Rowan 1994]
Oxidation stability in Ananas comosus: photosensitized oxidation of stem bromelain in the presence of methylene blue results in partial loss of the enzymatic activity even if the essential sulfhydryl group is protected against oxidation [Murachi 1976, Murachi 1975]; oxidation of the active site thiol leads to the corresponding sulfinic acid, which is catalytically inactive, irreversible oxidative degradation may lead to reduced activity of isozyme SBA/b with substrate Pyr-Phe-Lys-4-nitroanilide [Harrach 1998]
Organic solvents in Ananas comosus: Ethanol (20% v/v, 37°C, 20 min, 33% loss of activity) [Murachi 1970]; Methanol (25% v/v, 25°C, 20 min, stable) [Murachi 1970]; guanidine-HCl (6 M guanidine-HCl denatured state of stem bromelain is enzymatically inactive) [Ahmad 2006b]; Ethanol (enzyme stabilized in 60-70% ethanol is non-functional, but retains all the elements of secondary structure) [Ahmad 2007]; guanidine-HCl (activity-enhanced state in the presence of 2 M guanidine-HCl) [Ahmad 2007]; urea (activity-enhanced state in the presence of 5 M and 8-9 M urea) [Ahmad 2007]; urea (stem bromelain is fully resistant against urea around neutral pH (5.5 to 10.0) and unfolds only below pH 5.0) [Ahmad 2009]; 2,2,2-trifluoroethanol (the enhanced binding of 1-anilino-8-naphthalene sulfonic acid to the specific/pre-molten globule (SMG) state of stem bromelain upon addition of 30% 2,2,2-trifluoroethanol suggests the presence of a large number of solvent-accessible non-polar clusters in the treated SMG. The formation of an molten globe (MG)-like state characterized by disordered side chain interactions but with considerable secondary structure when the specific/pre-molten globule (SMG) state of stem bromelain is subjected to 30% 2,2,2-trifluoroethanol (TFE). The TFE-induced MG conformation at alkaline pH could represent the conformation that allows stem bromelain to traverse membranes) [Dave 2011]
Cloning in Ananas comosus: cloned into the pENTR/TEV/D-TOPO vector, then sub-cloned into the pDEST17 expression vector. Expression in Escherichia coli BL21 [Amid 2011]
Purification in Ananas comosus: bromelain A and B [Heinrikson 1976, Silverstein 1975]; enzyme forms: I-1, I-2, II-1, II-2 [Ota 1972]; 6 enzyme forms: SBB 1-5 and SBA [Ota 1985]; 2 enzyme forms with pI of 9.45 (basic form) and pI 4.7 (acidic form) [Minami 1971]; 2 forms: SB1 and SB2 [Takahashi 1973]; affinity chromatography [Goto 1980]; to homogeneity [Rasheedi 2003]; 2 isozymes SBA/a and SBA/b [Harrach 1998]; CM-52 cellulose column chromatography [Baez 2007]; native enzyme from stem, reversible inactivation of the protease in 10 mM Na-phosphate, pH 7.5 containing 5 mM of Na-tetrathionate, during purification, reactivation by 8 mM of DTT and 4 mM of EDTA in the same buffer at 25°C, followed by gel filtration [Bhattacharya 2009]; bromelain from pineapple stem and skin are recovered by a PEG 4000/phosphate aqueous two-phase systems (ATPs) liquid-liquid extraction [Ferreira 2011]; using Ni-NTA chromatography [Amid 2011]; carboxymethylcellulose 52 column chromatography, and Sephadex G-100 gel filtration [Lopez-Garcia 2012]; Ni2+-coated IMAC Hypercel column chromatography [George 2014]; bromelain is precipitated from the pineapple stem juice by 95% v/v ethanol and then freeze-dried or spray-dried to get the dry powder [Manosroi 2017]
Application in Ananas comosus: medicine (the complex between stem bromelain and polyclonal Fab* monomer can serve as a model with potential in vivo and industrial application especially in homogenous reaction phases and development of subunit vaccines owing to preponderance of hydrophobic interaction and better diffusion potential of Fab' than of intact IgG) [Gupta 2006a]; medicine (oral bromelain may potentially modify inflammation within the gastrointestinal tract via local proteolytic activity within the colonic microenvironment) [Hale 2004]; medicine (stem bromelain triggers an Akt-dependent survival pathway in the heart, revealing a mechanism of cardioprotective action and a potential therapeutic target against ischemia/perfusion injury) [Juhasz 2008]; medicine (bromelain possesses anti-inflammatory activity and reduces blood viscosity, prevents the aggregation of blood platelets, and improves ischemia-reperfusion injury, I/R, in a skeletal muscle model in adult Sprague-Dawley rats. The enzyme increases phosphorylation of Akt in rat heart both in the cytosolic and the nuclear fraction following I/R) [Juhasz 2008]; medicine (bromelain has antitumoral activity) [Baez 2007]; medicine (bromelain shows antitumorigenic potential by inducing apoptosis-related proteins along with inhibition of nuclear factor-kappa B driven cyclooxygenase-2 expression by blocking the mitogen-activated protein kinase and Akt/protein kinase B signaling in 7,12-dimethylbenz(a)anthracene-12-O-tetradecanoylphorbol-13-acetate-induced mouse skin tumors) [Kalra 2008]; medicine (bromelain from pineapple stem shows therapeutic benefits in a variety of inflammatory diseases, including murine inflammatory bowel disease, mechanism, overview. Bromelain primary long-term effect is abrogation of firm adhesion of leukocytes to blood vessels at the site of inflammation. These changes in adhesion are correlated with rapid re-expression of the bromelain-sensitive CD62L/L-selectin molecules that mediate rolling following in vivo bromelain treatment and minimal re-expression of CD128) [Fitzhugh 2008]; medicine (effects of orally administered bromelain in an ovalbumin-induced murine model of acute allergic airway disease in female C57BL/6J mice, bromelain causes decreased methacholine sensitivity, reduction in bronchoalveolar lavage eosinophils and interleukin-13 concentrations, as well as of CD19+ B cells and CD8+ T cells, as compared with controls, overview. Bromelain modulates lung lymphocytes during acute asthma) [Secor 2008]
Application in Ananas comosus: medicine (bromelain has anti-cancer activity, as well as antithrombotic, fibrinolytic, antiedematous, and burn debridement properties) [Chobotova 2010]; medicine (the nonnative form of SBM shows only a fraction of the native protein's enzymatic activity but is more effective at inhibiting cell growth and displays better antitumorigenic properties than native SBM) [Dave 2010b]; food industry (stem bromelain immobilized on chitosan beads without glutaraldehyde yields a food-safe biocatalyst for unstable real wine future application) [Ilaria 2012]; medicine (bromelain relieves osteoarthritis. Bromelain is used as an adjuvant therapeutic approach in the treatment of chronic inflammatory, malignant, and autoimmune diseases. Bromelain prevents or minimizes the severity of angina pectoris and transient ischemic attack. Bromelain influences blood coagulation by increasing the serum fibrinolytic ability and by inhibiting the synthesis of fibrin. Bromelain counteracts some of the effects of certain intestinal pathogens like Vibrio cholera and Escherichia coli, whose enterotoxin causes diarrhea. The anticancerous activity of bromelain is due to its direct impact on cancer cells and their microenvironment, as well as on the modulation of immune, inflammatory, and haemostatic systems. Bromelain is used for treating acute inflammation and sports injuries. Bromelain applied as a cream (35% bromelain in a lipid base) can be beneficial for debridement of necrotic tissue and acceleration of healing) [Pavan 2012]; food industry (the immobilized stem bromelain has productive biotechnological applications in wine-making) [Esti 2015]; agriculture (a concentration of 0.0003 mM of bromelain is sufficient for 90% growth inhibition of Fusarium verticillioides. Bromelain also inhibits the growth of Fusarium oxysporum f. sp. melonis and Fuarium proliferatum. The enzyme shows a potential use as an effective agent for crop protection) [Lopez-Garcia 2012]; medicine potential of the stem bromelain to be developed as an active compound for lung cancer therapy because of its high anti-proliferation and apoptosis-induction activity in A549 cells [Manosroi 2017]; pharmacology in vitro anti-cancer activity (anti-proliferation and apoptosis induction) comparison of the freeze-dried and spray-dried bromelain from pineapple stems [Manosroi 2017]; medicine (bromelain has gained wide acceptance and compliance as a phytotherapeutical drug. Cysteine proteases in pineapple (Ananas comosus) plants are phytotherapeutical agents that demonstrate anti-edematous, anti-inflammatory, anti-thrombotic and fibrinolytic activities) [Ramli 2018]
Application in Ananas comosus: pharmacology (bromelain is pharmacologically active against B16F10 melanoma cells with complete inhibition of tumor cell proliferation in vitro) [Sao Paulo Barretto Miranda 2017]; medicine bromelain exhibits various fibrinolytic, anti-edematous, anti-thrombotic, and anti-inflammatory activities supporting its application for many therapeutic benefits. Effects of bromelain on the pro-wound healing activities and the regenerative properties of mesenchymal stem cells. The combined use of bromelain and dexamethasone sodium phosphate stimulated the pro-wound healing activities and the regenerative properties of mesenchymal stem cells better than bromelain and dexamethasone alone [Ghensi 2019]
Names used in Ananas comosus: Bromelain [Hatano 2002, Gaspani 2002, Juhasz 2008, Anwar 2007, Mahmood 2007, Ahmad 2007, Gupta 2007, Baez 2007, Habib 2007, Kalra 2008, Chobotova 2010, Salampessy 2010, Xue 2010, Pavan 2012, Esti 2015]; acidic bromelain stem proteinase [Harrach 1998]; Pineapple stem bromelain [Harrach 1998]; SBA [Harrach 1998]; Sbm [Dave 2010a, Dave 2010b, Dave 2011]; stem bromelain [Ferreira 2011, Dave 2011, Esti 2011, Amid 2011, Esti 2013]; BRM [George 2014]; ACMD2_17643 [Ghensi 2019]

References:
[Rowan 1988] Rowan, A.D.; Buttle, D.J.; Barrett, A.J. Ananain: a novel cysteine proteinase found in pineapple stem (1988), Arch. Biochem. Biophys., 267, 262-270.
[Rowan 1994] Rowan, A.D.; Buttle, D.J. Pineapple cysteine endopeptidases (1994), Methods Enzymol., 244, 555-568.
[Murachi 1970] Murachi, T. Bromelain enzymes (1970), Methods Enzymol., 19, 273-284.
[Murachi 1976] Murachi, T. Bromelain enzymes (1976), Methods Enzymol., 45, 475-485.
[Heinrikson 1976] Heinrikson, R.L.; Kezdy, F.J. Acidic cysteine protease inhibitors from pineapple stem (1976), Methods Enzymol., 45, 740-751.
[Ritonja 1989] Ritonja, A.; Rowan, A.D.; Buttle, D.J.; Rawlings, N.D.; Turk, V.; Barrett, A.J. Stem bromelain: amino acid sequence and implications for weak binding of cystatin (1989), FEBS Lett., 247, 419-424.
[Ota 1972] Ota, S.; Horie, K.; Hagino, F.; Hashimoto, C.; Date, H. Fractionation and some properties of the proteolytically active components of bromelains in the stem and the fruit of the pineapple plant (1972), J. Biochem., 71, 817-830.
[Ota 1985] Ota, S.; Muta, E.; Katahira, Y.; Okamoto, Y. Reinvestigation of fractionation and some properties of the proteolytically active components of stem and fruit bromelains (1985), J. Biochem., 98, 219-228.
[Arroyo-Reyna 1995] Arroyo-Reyna, A.; Hernandez-Arana, A. The thermal denaturation of stem bromelain is consistent with an irreversible two-state model (1995), Biochim. Biophys. Acta, 1248, 123-128.
[Goto 1976] Goto, K.; Murachi, T.; Takahashi, N. Structural studies on stem bromelain isolation, characterization and alignment of the cyanogen bromide fragments (1976), FEBS Lett., 62, 93-95.
[Silverstein 1975] Silverstein, R.M.; Kezdy, F.J. Characterization of the pineapple stem proteases (bromelains) (1975), Arch. Biochem. Biophys., 167, 678-686.
[Wharton 1974a] Wharton, C.W. The structure and mechanism of stem bromelain. Evaluation of the homogeneity of purified stem bromelain, determination of the molecular weight and kinetic analysis of the bromelain-catalysed hydrolysis of N-benzyloxycarbonyl-L-phenylalanyl-L-serine methyl ester (1974), Biochem. J., 143, 575-586.
[Minami 1971] Minami, Y.; Doi, E.; Hata, T. Fractionation, purification, and some properties of proteolytic enzymes from stem bromelain (1971), Agric. Biol. Chem., 35, 1419-1430.
[Murachi 1975] Murachi, T.; Tsudzuki, T.; Okumura, K. Photosensitized inactivation of stem bromelain. Oxidation of histidine, methionine, and tryptophan residues (1975), Biochemistry, 14, 249-255.
[Takahashi 1973] Takahashi, N.; Yasuda, Y.; Goto, K.; Miyake, T.; Murachi, T. Multiple molecular forms of stem bromelain. Isolation and characterization of two closely related components, SB1 and SB2 (1973), J. Biochem., 74, 355-373.
[Bobb 1972] Bobb, D. Isolation of stem bromelain by affinity chromatography and its partial characterization by gel electrophoresis (1972), Prep. Biochem., 2, 347-354.
[Dickson 1992] Dickson, S.R.; Bickerstaff, G.F. Properties of immobilized bromelain (1992), Biochem. Soc. Trans., 20, 23S.
[Harrach 1995] Harrach, T.; Eckert, K.; Schulze-Forster, K.; Nuck, R.; Grunow, D.; Maurer, H.R. Isolation and partial characterization of basic proteinases from stem bromelain (1995), J. Protein Chem., 14, 41-52.
[Suh 1992] Suh, H.J.; Lee, H.; Cho, H.Y.; Yang, H.C. Purification and characterization of bromelain isolated from pineapple (1992), Han'guk Nonghwa Hakhoechi, 35, 300-307.
[Ko 1990] Ko, Y.H.; Kang, Y.J. Isolation and partial characterization of proteolytic enzymes from stems of pineapples cultivated in Cheju Island (1990), Nonmunjip-Cheju Taehakkyo, Chayon Kwahakpyon, 31, 137-142.
[Goto 1980] Goto, K.; Takahashi, N.; Murachi, T. Structural studies on stem bromelain. Cyanogen bromide cleavage and amino acid sequence of carboxyl-terminal half of the molecule (1980), Int. J. Pept. Protein Res., 15, 335-341.
[Rasheedi 2003] Rasheedi, S.; Haq, S.K.; Khan, R.H. Guanidine hydrochloride denaturation of glycosylated and deglycosylated stem bromelain (2003), Biochemistry, 68, 1097-1100.
[Hatano 2002] Hatano, K.; Sawano, Y.; Tanokura, M. Structure-function relationship of bromelain isoinhibitors from pineapple stem (2002), Biol. Chem., 383, 1151-1156.
[Hatano 1998] Hatano, K.; Tanokura, M.; Takahashi, K. The amino acid sequences of isoforms of the bromelain inhibitor from pineapple stem (1998), J. Biochem., 124, 457-461.
[Khan 2003] Khan, R.H.; Rasheedi, S.; Haq, S.K. Effect of pH, temperature and alcohols on the stability of glycosylated and deglycosylated stem bromelain (2003), J. Biosci., 28, 709-714.
[Harrach 1998] Harrach, T.; Eckert, K.; Maurer, H.R.; Machleidt, I.; Machleidt, W.; Nuck, R. Isolation and characterization of two forms of an acidic bromelain stem proteinase (1998), J. Protein Chem., 17, 351-361.
[Gaspani 2002] Gaspani, L.; Limiroli, E.; Ferrario, P.; Bianchi, M. In vivo and in vitro effects of bromelain on PGE2 and SP concentrations in the inflammatory exudate in rats (2002), Pharmacology, 65, 83-86.
[Gupta 2006a] Gupta, P.; Saleemuddin, M.; Khan, R.H. Hydrophobic interactions are the prevalent force in bromelain:Fab complex (2006), Biochemistry, 71, S31-S37.
[Ahmad 2006a] Ahmad, B.; Ansari, M.A.; Sen, P.; Khan, R.H. Low versus high molecular weight poly(ethylene glycol)-induced states of stem bromelain at low pH: stabilization of molten globule and unfolded states (2006), Biopolymers, 81, 350-359.
[Gupta 2006b] Gupta, P.; Saleemuddin, M. Bioaffinity based oriented immobilization of stem bromelain (2006), Biotechnol. Lett., 28, 917-922.
[Hale 2004] Hale, L.P. Proteolytic activity and immunogenicity of oral bromelain within the gastrointestinal tract of mice (2004), Int. Immunopharmacol., 4, 255-264.
[Haq 2005] Haq, S.K.; Rasheedi, S.; Sharma, P.; Ahmad, B.; Khan, R.H. Influence of salts and alcohols on the conformation of partially folded intermediate of stem bromelain at low pH (2005), Int. J. Biochem. Cell Biol., 37, 361-374.
[Juhasz 2008] Juhasz, B.; Thirunavukkarasu, M.; Pant, R.; Zhan, L.; Penumathsa, S.V.; Secor, E.R.; Srivastava, S.; Raychaudhuri, U.; Menon, V.P.; Otani, H.; Thrall, R.S.; Maulik, N. Bromelain induces cardioprotection against ischemia-reperfusion injury through Akt/FOXO pathway in rat myocardium (2008), Am. J. Physiol. Heart Circ. Physiol., 294, H1365-H1370.
[Anwar 2007] Anwar, T.; Ahmad, B.; Younus, H. Cross-linked stem bromelain: A more stabilized active preparation (2007), Biocatal. Biotransform., 25, 453-458.
[Mahmood 2007] Mahmood, R.; Saleemuddin, M. Additional stabilization of stem bromelain coupled to a thermosensitive polymer by uniform orientation and using polyclonal antibodies (2007), Biochemistry (Moscow), 72, 307-312.
[Grabovac 2006] Grabovac, V.; Bernkop-Schnuerch, A. Improvement of the intestinal membrane permeability of low molecular weight heparin by complexation with stem bromelain (2006), Int. J. Pharm., 326, 153-159.
[Ahmad 2006b] Ahmad, B.; Khan, R.H. Studies on the acid unfolded and molten globule states of catalytically active stem bromelain: A comparison with catalytically inactive form (2006), J. Biochem., 140, 501-508.
[Ahmad 2007] Ahmad, B.; Shamim, T.A.; Haq, S.K.; Khan, R.H. Identification and characterization of functional intermediates of stem bromelain during urea and guanidine hydrochloride unfolding (2007), J. Biochem., 141, 251-259.
[Gupta 2007] Gupta, P.; Maqbool, T.; Saleemuddin, M. Oriented immobilization of stem bromelain via the lone histidine on a metal affinity support (2007), J. Mol. Catal. B, 45, 78-83.
[Baez 2007] Baez, R.; Lopes, M.T.; Salas, C.E.; Hernandez, M. In vivo antitumoral activity of stem pineapple (Ananas comosus) bromelain (2007), Planta Med., 73, 1377-1383.
[Habib 2007] Habib, S.; Khan, M.A.; Younus, H. Thermal destabilization of stem bromelain by trehalose (2007), Protein J., 26, 117-124.
[Khatoon 2007] Khatoon, H.; Younus, H.; Saleemuddin, M. Stem bromelain: an enzyme that naturally facilitates oriented immobilization (2007), Protein Pept. Lett., 14, 233-236.
[Kalra 2008] Kalra, N.; Bhui, K.; Roy, P.; Srivastava, S.; George, J.; Prasad, S.; Shukla, Y. Regulation of p53, nuclear factor kappaB and cyclooxygenase-2 expression by bromelain through targeting mitogen-activated protein kinase pathway in mouse skin (2008), Toxicol. Appl. Pharmacol., 226, 30-37.
[Bhattacharya 2009] Bhattacharya, R.; Bhattacharyya, D. Resistance of bromelain to SDS binding (2009), Biochim. Biophys. Acta, 1794, 698-708.
[Fitzhugh 2008] Fitzhugh, D.J.; Shan, S.; Dewhirst, M.W.; Hale, L.P. Bromelain treatment decreases neutrophil migration to sites of inflammation (2008), Clin. Immunol., 128, 66-74.
[Secor 2008] Secor, E.R.; Carson, W.F.; Singh, A.; Pensa, M.; Guernsey, L.A.; Schramm, C.M.; Thrall, R.S. Oral bromelain attenuates inflammation in an ovalbumin-induced murine model of asthma (2008), Evid. Based. Complement Alternat. Med., 5, 61-69.
[Dave 2010a] Dave, S.; Mahajan, S.; Chandra, V.; Dkhar, H.K.; Sambhavi, H.K.; Gupta, P. Specific molten globule conformation of stem bromelain at alkaline pH (2010), Arch. Biochem. Biophys., 499, 26-31.
[Ahmad 2009] Ahmad, B.; Rathar, G.M.; Varshney, A.; Khan, R.H. pH-Dependent urea-induced unfolding of stem bromelain: Unusual stability against urea at neutral pH (2009), Biochemistry, 74, 1337-1343.
[Chobotova 2010] Chobotova, K.; Vernallis, A.B.; Majid, F.A. Bromelain's activity and potential as an anti-cancer agent: Current evidence and perspectives (2010), Cancer Lett., 290, 148-156.
[Salampessy 2010] Salampessy, J.; Phillips, M.; Seneweera, S.; Kailasapathy, K. Release of antimicrobial peptides through bromelain hydrolysis of leatherjacket (Meuchenia sp.) insoluble proteins (2010), Food Chem., 120, 556-560.
[Dave 2010b] Dave, S.; Dkhar, H.K.; Singh, M.P.; Gupta, G.; Chandra, V.; Mahajan, S.; Gupta, P. Hexafluoroisopropanol-induced helix-sheet transition of stem bromelain: correlation to function (2010), Int. J. Biochem. Cell Biol., 42, 938-947.
[Xue 2010] Xue, Y.; Wu, C.; Branford-White, C.; Ning, X.; Nie, H.; Zhu, L. Chemical modification of stem bromelain with anhydride groups to enhance its stability and catalytic activity (2010), J. Mol. Catal. B, 63, 188-193.
[Ferreira 2011] Ferreira, J.; Bresolin, L.; Silveira, E.; Tambourgi, E. Purification of bromelain from ananas comosus by PEG/phosphate ATPS (2011), Chem. Eng. Transact., 24, 931-936.
[Dave 2011] Dave, S.; Mahajan, S.; Chandra, V.; Gupta, P. Trifluoroethanol stabilizes the molten globule state and induces non-amyloidic turbidity in stem bromelain near its isoelectric point (2011), Int. J. Biol. Macromol., 49, 536-542.
[Esti 2011] Esti, M.; Benucci, I.; Liburdi, K.; Garzillo, A.M. Effect of wine inhibitors on free pineapple stem bromelain activity in a model wine system (2011), J. Agric. Food Chem., 59, 3391-3397.
[Amid 2011] Amid, A.; Ismail, N.; Yusof, F.; Salleh, H. Expression, purification, and characterization of a recombinant stem bromelain from Ananas comosus (2011), Process Biochem., 46, 2232-2239.
[Ilaria 2012] Ilaria, B.; Marco, E.; Katia, L.; Maria Vittoria, G.A. Pineapple stem bromelain immobilized on different supports: catalytic properties in model wine (2012), Biotechnol. Prog., 28, 1472-1477.
[Pavan 2012] Pavan, R.; Jain, S.; Shraddha, S.; Kumar, A. Properties and therapeutic application of bromelain: a review (2012), Biotechnol. Res. Int., 2012, 976203.
[Esti 2015] Esti, M.; Benucci, I.; Liburdi, K.; Garzillo, A. Immobilized pineapple stem bromelain activity in a wine-like medium: Effect of inhibitors (2015), Food Bioprod. Process., 93, 84-89.
[Rani 2015] Rani, A.; Venkatesu, P. Insights into the interactions between enzyme and co-solvents: stability and activity of stem bromelain (2015), Int. J. Biol. Macromol., 73, 189-201.
[Lopez-Garcia 2012] Lopez-Garcia, B.; Hernandez, M.; Segundo, B.S. Bromelain, a cysteine protease from pineapple (Ananas comosus) stem, is an inhibitor of fungal plant pathogens (2012), Lett. Appl. Microbiol., 55, 62-67.
[George 2014] George, S.; Bhasker, S.; Madhav, H.; Nair, A.; Chinnamma, M. Functional characterization of recombinant bromelain of Ananas comosus expressed in a prokaryotic system (2014), Mol. Biotechnol., 56, 166-174.
[Esti 2013] Esti, M.; Benucci, I.; Lombardelli, C.; Liburdi, K.; Garzillo, A. Papain from papaya (Carica papaya L.) fruit and latex: Preliminary characterization in alcoholic-acidic buffer for wine application (2013), Food Bioprod. Process., 91, 595-598.
[Manosroi 2017] Manosroi, W.; Chankhampan, C.; Manosroi, J.; Manosroi, A. In vitro anti-cancer activity comparison of the freeze-dried and spray-dried bromelain from pineapple stems (2017), Chiang Mai J. Sci., 44, 1407-1418 .
[Ramli 2018] Ramli, A.N.M.; Manas, N.H.A.; Hamid, A.A.A.; Hamid, H.A.; Illias, R.M. Comparative structural analysis of fruit and stem bromelain from Ananas comosus (2018), Food Chem., 266, 183-191 .
[Bhakuni 2019] Bhakuni, K.; Venkatesu, P. Does macromolecular crowding compatible with enzyme stem bromelain structure and stability? (2019), Int. J. Biol. Macromol., 131, 527-535 .
[Sao Paulo Barretto Miranda 2017] Sao Paulo Barretto Miranda, I.K.; Fontes Suzart Miranda, A.; Souza, F.V.; Vannier-Santos, M.A.; Pirovani, C.P.; Pepe, I.M.; Rodowanski, I.J.; Ferreira, K.T.; Mendes Souza Vaz, L.; de Assis, S.A. The biochemical characterization, stabilization studies and the antiproliferative effect of bromelain against B16F10 murine melanoma cells (2017), Int. J. Food Sci. Nutr., 68, 442-454 .
[Ghensi 2019] Ghensi, P.; Cucchi, A.; Bonaccorso, A.; Ferroni, L.; Gardin, C.; Mortellaro, C.; Zavan, B. In vitro effect of bromelain on the regenerative properties of mesenchymal stem cells (2019), J. Craniofac. Surg., 30, 1064-1067 .
[Kumar 2017] Kumar, P.; Jha, I.; Venkatesu, P.; Bahadur, I.; Ebenso, E. A comparative study of the stability of stem bromelain based on the variation of anions of imidazolium-based ionic liquids (2017), J. Mol. Liq., 246, 178-186 .